An enzyme

## Reaction
  Preferential cleavage: (Ac)2-L-Lys-D-Ala!D-Ala. Also transpeptidation of peptidyl-alanyl moieties that are N-acyl substituents of D-alanine

## Pathways
  Peptidoglycan biosynthesis (map00550)

The enzyme described above: serine-type D-Ala-D-Ala carboxypeptidase
EC 3.4.16.4
Class: Hydrolases > Acting on peptide bonds (peptidases) > Serine-type carboxypeptidases
Also called: DD-peptidase; D-alanyl-D-alanine-carboxypeptidase; D-alanyl-D-alanine-cleaving-peptidase; D-alanyl-D-alanine-cleaving peptidase; DD-transpeptidase; D-alanine carboxypeptidase; DD-carboxypeptidase; D-alanyl carboxypeptidase

## Comment
  A membrane-bound, bacterial enzyme inhibited by penicillin and other beta-lactam antibiotics, which acylate the active site serine. Examples are known from peptidase families S11, S12 and S13. Distinct from EC 3.4.17.14, zinc D-Ala-D-Ala carboxypeptidase

## Orthologs
  penicillin-binding protein 2 (mrdA, K05515): E. coli mrdA
  penicillin-binding protein 2A (pbp2A, K12555)
  penicillin-binding protein 1A (mrcA, K05366): E. coli mrcA
  penicillin-binding protein 2D (pbpG, K21464)
  cell division protein FtsI (penicillin-binding protein 3) (ftsI, K03587): E. coli ftsI
  serine-type D-Ala-D-Ala carboxypeptidase (pbp4b, K21469): E. coli yfeW
  penicillin-binding protein 2 prime (mecA, K02545)
  penicillin-binding protein 4 (pbpD, K18770)
  penicillin-binding protein 1B (mrcB, K05365): E. coli mrcB
  serine-type D-Ala-D-Ala carboxypeptidase/endopeptidase (penicillin-binding protein 4) (dacB, K07259): E. coli dacB
  D-alanyl-D-alanine carboxypeptidase (K01286)
  serine-type D-Ala-D-Ala carboxypeptidase (penicillin-binding protein 5/6) (dacC, dacA, K07258): E. coli dacA, dacC, dacD
  serine-type D-Ala-D-Ala carboxypeptidase/endopeptidase (ampH, K18988): E. coli ampH

## History
  EC 3.4.16.4 created 1989

## References
  Ghuysen JM et al. Bacterial wall peptidoglycan, DD-peptidases and beta-lactam antibiotics. Scand J Infect Dis Suppl 42:17-37 (1984) PMID:6597561
  Frere JM and Joris B. Penicillin-sensitive enzymes in peptidoglycan biosynthesis. Crit Rev Microbiol 11:299-396 (1985) PMID:3888533
